A KEGG ortholog group

[Pathways]
- Neuroactive ligand-receptor interaction (map04080)

[Functional classification]
- KEGG Orthology (KO) > Brite Hierarchies > Protein families: signaling and cellular processes > Cytokines and neuropeptides
- Cytokines and neuropeptides > Neuropeptides > GPCR binding

The ortholog described above: urotensin-2B
KEGG ortholog K24267
Symbol: UTS2B

[Genes in model organisms]
- Homo sapiens (human): UTS2B
- Mus musculus (house mouse): Uts2b
- Rattus norvegicus (rat): Uts2b
- Danio rerio (zebrafish): uts2d

[References]
- Sugo T et al. Identification of urotensin II-related peptide as the urotensin II-immunoreactive molecule in the rat brain. Biochem Biophys Res Commun 310:860-8 (2003) doi:10.1016/j.bbrc.2003.09.102
